Curated chemical-gene interactions, Comparative Toxicogenomics Database
Organism: Homo sapiens

The compound affects the expression of protein:
- BCL2, BCL2L1, CASP3, CYCS, TNFRSF10A (PMID 20495136)

Compound: (3Z)-3-(1H-pyrrol-2-yl)-methyllidene)-1-(1-(piperidylmethyl)-1,3-dihydro-2H-indol-2-one mesylate (MeSH C504089)
